1 reaction in ModelSEED biochemistry, ordered through shared intermediates.

1. rxn26361 | molybdenum cofactor cytidylyltransferase | CTP + H+ + Molybdoenzyme molybdenum cofactor <=> PPi + Mast cell degranulating peptide | EC 2.7.7.76

These steps belong to the MetaCyc pathway cytidylyl molybdenum cofactor biosynthesis.
Classes: Cofactor, Prosthetic Group, Electron Carrier, and Vitamin Biosynthesis